EC 3.1.2.1, acetyl-CoA hydrolase (SABIO-RK enzyme)
Other names: acetyl-CoA hydrolase; acetyl-CoA deacylase; acetyl-CoA acylase; acetyl coenzyme A hydrolase; acetyl coenzyme A deacylase; acetyl coenzyme A acylase; acetyl-CoA thiol esterase
Class: Hydrolases > Acting on ester bonds > Thiolester hydrolases

Reactions measured:
- H2O + Acetyl-CoA <-> Coenzyme A + Acetate
- H2O + Hexanoyl-CoA <-> Coenzyme A + Hexanoate
- H2O + Butanoyl-CoA <-> Coenzyme A + Butanoate